MNXR96533: CDIPTr 18 0 18 0

Reaction: CMP (MNXM1103302) + Pail hs 18 0 18 0 (MNXM147537) = myo-inositol (MNXM1105941) + Cdpdag hs 18 0 18 0 (MNXM148145)
Not balanced or not checked.
Compounds:
- CMP (MNXM1103302; chebi:60377), C9H12N3O8P, charge -2, SMILES NC1=NC(=O)N([C@@H]2O[C@H](COP(=O)([O-])[O-])[C@@H](O)[C@H]2O)C=C1
- Pail hs 18 0 18 0 (MNXM147537; biggM:pail_hs_18_0_18_0)
- myo-inositol (MNXM1105941; chebi:17268), C6H12O6, charge 0, SMILES O[C@H]1[C@H](O)[C@@H](O)[C@H](O)[C@@H](O)[C@H]1O
- Cdpdag hs 18 0 18 0 (MNXM148145; biggM:cdpdag_hs_18_0_18_0)

The same reaction in each source database:
- BiGG CDIPTr_18_0_18_0 (CDIPTr 18 0 18 0): CMP C9H12N3O8P + H+ + Pail hs 18 0 18 0[c] = Myo-Inositol + Cdpdag hs 18 0 18 0[c]
